Organism: Homo sapiens
Source: miRTarBase
Content: experimentally tested microRNA to target interactions; genes are those of the organism named

Repressed targets with strong evidence (1):
- RBL2 (RB transcriptional corepressor like 2): Luciferase reporter assay, Western blot, Other (site TCTTCACAAAATCTGTTTAGCA); PMID 20071580

microRNA: kshv-miR-K12-4-5p
